Relations of Homo sapiens CROT in Recon X, through Pathway Commons
Pathway Commons derived these pairs by rule from the database's reactions. Any PMIDs belong to those reactions, and may not test the pair.

CROT catalyses a step that follows the step catalysed by ACAA1 [PMID 2005, 1679347, 7487879, 7649996, 7775433, 7829107 and 21 more]; ACAT2 [PMID 2005, 7829107, 11108725, 11356164, 15060085, 15464416 and 1 more]; ACOT2 [PMID 2005, 7829107, 10092594, 10944470, 11356164, 15060085 and 2 more]; ACOT4 [PMID 2005, 7829107, 9153233, 10092594, 10578051, 10817395 and 12 more]; ACOT8 [PMID 2005, 1121274, 3746130, 6378901, 7829107, 9153233 and 16 more]; ACOX1 [PMID 2005, 9827430, 11356164, 11411544, 12651823, 15060085 and 1 more]; ACOX3 [PMID 1679347, 7487879, 7829107, 8188243, 11591435, 12814641 and 2 more]; ACSL1 [PMID 2005, 7829107, 9784915, 10479480, 10675551, 11060359 and 5 more]; ACSL3 [PMID 2005, 7829107, 9784915, 10479480, 10675551, 11060359 and 5 more]; ACSL4 [PMID 2005, 7829107, 9784915, 10479480, 10675551, 11060359 and 5 more]; ACSL5 [PMID 2005, 7829107, 9784915, 10479480, 10675551, 11060359 and 5 more]; ALDH1B1 [PMID 4452359, 6137188, 7567999, 7834997, 8962082, 11750882]; ALDH2 [PMID 4452359, 6137188, 7567999, 7834997, 8962082, 11750882]; ALDH3A2 [PMID 4452359, 6137188, 7567999, 7834997, 8962082, 11750882]; ALDH7A1 [PMID 4452359, 6137188, 7567999, 7834997, 8962082, 11750882]; ALDH9A1 [PMID 4452359, 6137188, 7567999, 7834997, 8962082, 11750882]; ALDOB [PMID 2005, 1735445, 1988962, 2355017, 6361812, 7829107 and 5 more]; ALDOC [PMID 2005, 1735445, 1988962, 2355017, 6361812, 7829107 and 5 more]; BAAT [PMID 2005, 7829107, 9153233, 10092594, 10578051, 10817395 and 12 more]; CRAT [PMID 2005, 7654220, 7829107, 11356164, 15060085, 15464416 and 1 more]; EHHADH [PMID 1679347, 7487879, 7829107, 8188243, 11591435, 12814641 and 2 more]; GNPAT [PMID 2005, 7829107, 9459311, 11356164, 15060085, 15464416 and 1 more]; HSD17B4 [PMID 2005, 1679347, 7487879, 7829107, 8188243, 9827430 and 10 more]; IDH1 [PMID 2005, 1735445, 1988962, 2355017, 6361812, 7829107 and 5 more]; IDH2 [PMID 2005, 1735445, 1988962, 2355017, 6361812, 7829107 and 5 more].
CROT catalyses a step that follows the step catalysed by ITPA [PMID 2005, 1735445, 1988962, 2355017, 6361812, 7829107 and 5 more]; MECR [PMID 6137188, 8962082]; PECR [PMID 6137188, 8962082]; SCP2 [PMID 2005, 1703300, 7829107, 10706581, 11356164, 15060085 and 2 more]; SLC25A20 [PMID 2005, 7829107, 11356164, 15060085, 15464416, 20560540]; SLC27A2 [PMID 2005, 7829107, 9784915, 10479480, 10675551, 11060359 and 5 more]; TUBA8 [PMID 2005, 9827430, 11356164, 11411544, 12651823, 15060085 and 2 more].
CROT catalyses a step that precedes the step catalysed by ACAA1 [PMID 2005, 1679347, 3821403, 6766863, 7487879, 7649996 and 34 more]; ACOT4 [PMID 2005, 7829107, 9153233, 10092594, 10578051, 10817395 and 12 more]; ACOT8 [PMID 2005, 1121274, 3746130, 6378901, 7829107, 9153233 and 16 more]; ACOX1 [PMID 2005, 3821403, 7829107, 7876265, 9827430, 10709653 and 12 more]; ACOX3 [PMID 2005, 1679347, 7487879, 7829107, 8188243, 11356164 and 6 more]; ACSL1 [PMID 2005, 7829107, 9784915, 10479480, 10486279, 10548543 and 7 more]; ACSL3 [PMID 2005, 7829107, 9784915, 10479480, 10486279, 10675551 and 6 more]; ACSL4 [PMID 2005, 7829107, 9784915, 10479480, 10675551, 11060359 and 5 more]; ACSL5 [PMID 2005, 7829107, 9784915, 10479480, 10675551, 11060359 and 5 more]; ALDH1B1 [PMID 4452359, 6137188, 7567999, 7834997, 8962082, 10486279 and 1 more]; ALDH2 [PMID 4452359, 6137188, 7567999, 7834997, 8962082, 11750882]; ALDH3A2 [PMID 4452359, 6137188, 7567999, 7834997, 8962082, 11750882]; ALDH7A1 [PMID 4452359, 6137188, 7567999, 7834997, 8962082, 11750882]; ALDH9A1 [PMID 4452359, 6137188, 7567999, 7834997, 8962082, 11750882]; ALDOB [PMID 2005, 1735445, 1988962, 2355017, 6361812, 7829107 and 5 more]; ALDOC [PMID 2005, 1735445, 1988962, 2355017, 6361812, 7829107 and 5 more]; BAAT [PMID 2005, 7829107, 9153233, 10092594, 10578051, 10817395 and 12 more]; CRAT [PMID 2005, 7654220, 7829107, 11356164, 15060085, 15464416 and 1 more]; EHHADH [PMID 2005, 1679347, 7487879, 7829107, 8188243, 11356164 and 6 more]; HSD17B4 [PMID 2005, 1679347, 3821403, 7487879, 7829107, 7876265 and 19 more]; IDH1 [PMID 2005, 1735445, 1988962, 2355017, 6361812, 7829107 and 5 more]; IDH2 [PMID 2005, 1735445, 1988962, 2355017, 6361812, 7829107 and 5 more]; ITPA [PMID 2005, 1735445, 1988962, 2355017, 6361812, 7829107 and 5 more]; MECR [PMID 6137188, 8962082]; PECR [PMID 6137188, 8962082].
CROT catalyses a step that precedes the step catalysed by SCP2 [PMID 2005, 1703300, 7829107, 8656081, 9245689, 10486279 and 8 more]; SLC25A20 [PMID 2005, 7829107, 11356164, 15060085, 15464416, 20560540]; SLC27A2 [PMID 2005, 7829107, 9784915, 10198260, 10479480, 10486279 and 9 more]; TUBA8 [PMID 2005, 3821403, 7829107, 7876265, 9827430, 10709653 and 13 more].
CROT controls consumption of (R)-carnitine [PMID 2005, 7829107, 10486279, 11356164, 15060085, 15464416 and 1 more]; N-[(R)-4-phosphonatopantothenoyl]-L-cysteinate(3-) [PMID 10625688, 13630913, 15105273, 15659606, 16040613]; N-[(R)-pantothenoyl]-L-cysteinate [PMID 10625688, 13630913, 15105273, 15659606, 16040613]; O-butanoylcarnitine [PMID 2005, 11356164]; adipoyl-CoA [PMID 15060085, 20560540]; butyryl-CoA(4-) [PMID 2005, 11356164]; coenzyme A(4-) [PMID 2005, 7829107, 11356164, 15060085, 15464416, 20560540]; succinyl-CoA(5-) [PMID 15060085, 20560540].
CROT controls production of (R)-carnitine [PMID 2005, 7829107, 11356164, 15060085, 15464416, 20560540]; N-[(R)-4-phosphonatopantothenoyl]-L-cysteinate(3-) [PMID 10625688, 13630913, 15105273, 15659606, 16040613]; N-[(R)-pantothenoyl]-L-cysteinate [PMID 10625688, 13630913, 15105273, 15659606, 16040613]; O-butanoylcarnitine [PMID 2005, 11356164]; adipoyl-CoA [PMID 15060085, 20560540]; butyryl-CoA(4-) [PMID 2005, 11356164]; coenzyme A(4-) [PMID 2005, 7829107, 10486279, 11356164, 15060085, 15464416 and 1 more]; succinyl-CoA(5-) [PMID 15060085, 20560540].